The Cyanobacterial Porin (CBP) Family (TC 1.B.23)
=================================================

Transporter Classification Database family. Class 1: Channels/Pores; subclass 1.B: β-Barrel Porins. Superfamily: Outer Membrane Pore-forming Protein I (OMPP-I) Superfamily.

Two tandemly lying homologous genes of Synechococcus PCC 6301, somA and somB, are present within a single operon. They encode two functionally characterized outer membrane porins of the CBP family that are proposed to form 14- or 16-stranded β-barrels (Hansel and Tadros 1998). The two proteins are 50% identical to each other, and they are homologous to six proteins encoded within the completely sequenced genome of Synechocystis PCC 6803. All of these sequences share an N-terminal motif with similarity to 'S-layer homology' (SLH) domains. These domains probably form periplasmic extensions that may act as linkers connecting the outer membrane to the peptidoglycan layer. The two functionally characterized CBP family members, SomA and SomB, have been shown to form pores in lipid bilayers with single-channel conductances (Hansel and Tadros 1998). Another gene product, Slr0042, is present in an operon with genes encoding the bicarbonate-specific ABC transporter and may therefore be a HCO3- porin.